Type: protein
Organism: Homo sapiens

Curated causal relations that act on it:
- SLBP (Histone RNA hairpin-binding protein) increases the expression of [this protein] by translation regulation.
  Evidence (PMID 19155325; Homo sapiens, U2-OS cell): Synthesis of mature histone mRNA requires only a single processing reaction: an endonucleolytic cleavage between a conserved stem-loop and a purine-rich downstream element to form the 3' end. The stem-loop binding protein (SLBP) is required for processing, and following processing, histone mRNA is transported to the cytoplasm, where SLBP participates in translation of the histone mRNA We used radiolabeled probes generated by PCR targeting the open reading frame (ORF) to detect histones H2A, H2B, H3, H4, and H1 and used 7SK snRNA as a loading control (Fig. 2A). The abundance of histone H2A, H2B, H3, and H4 mRNAs is reduced to 37% to 70% of control levels in the SLBP knockdown cells when compared to the C2 control.
- MSL acetyltransferase (complex: MSL1, MSL3, KAT8, MSL2) down-regulates the activity of [this protein] by monoubiquitination.
  Evidence (PMID 21726816; Homo sapiens): MSL1/2 ubiquitylates histone H2B on K 34. Importantly, only mono-ubiquitylation of H2B by MSL1/2 was detected in cells (data not shown), suggesting that MSL1/2, like RNF20/RNF40, was mainly a mono-ubiquitylase under physiological conditions.the MOF-MSL complex functions to promote both H4 K16ac and H2B K34ub. H2B K34ub, in turn, promotes H2B K120ub, H3 K4me3 and K79me2 to facilitate transcription elongation.

Regulated entity: H2BW1
Identifier: Q7Z2G1
Protein name: Histone H2B type W-T